Relations of Homo sapiens THOC2 in Comparative Toxicogenomics Database, through Pathway Commons
This database curates links between chemicals and genes. Its gene-to-gene pairs are inferred by rule, often only because both genes are linked to the same chemical, so the cited papers may not show a direct effect.

THOC2 has its expression controlled by ESR1 [PMID 20884965]; INS [PMID 28628672].
THOC2 is affected by (-)-epigallocatechin 3-gallate [PMID 22079256]; 2,2',4,4'-Tetrabromodiphenyl ether [PMID 31675489]; 2,4-dibromophenyl 2,4,6-tribromophenyl ether [PMID 31675489]; 2-methylcholine [PMID 21179406]; 3,3',5,5'-tetrabromobisphenol A [PMID 31675489]; 3-isobutyl-1-methyl-7H-xanthine [PMID 28628672]; Aflatoxin B2 alpha [PMID 30157460]; CGP 52608 [PMID 28238834]; FR900359 [PMID 37730182]; Resveratrol [PMID 23557933]; Selenium [PMID 19244175]; Vitamin E [PMID 19244175]; acrolein [PMID 32699268]; alpha-pinene [PMID 32699268]; aristolochic acid A [PMID 33212167]; atrazine [PMID 22378314]; benzo[a]pyrene [PMID 27901495]; bisphenol A [PMID 25047013, 25181051, 30816183, 31675489, 33221593]; bisphenol F [PMID 28628672]; caffeine [PMID 35688186]; coumarin [PMID 35688186]; decabromodiphenyl ether [PMID 31675489]; dexamethasone [PMID 28628672]; doxorubicin [PMID 29803840]; genistein [PMID 20884965].
THOC2 is affected by indometacin [PMID 28628672]; ivermectin [PMID 32959892]; methylmercury chloride [PMID 28001369]; methylparaben [PMID 31745603]; ozone [PMID 32699268]; perfluorooctane-1-sulfonic acid [PMID 27153767]; piroxicam [PMID 21858171]; potassium chromate [PMID 22079256]; ribonucleotide; silicon dioxide [PMID 34973136]; sunitinib [PMID 31533062]; titanium dioxide [PMID 34973136]; urethane [PMID 28818685]; valproic acid [PMID 15901671, 23179753, 29154799]; volatile organic compound [PMID 32699268].
THOC2 is in a complex with RORA.